EC 5.4.4.4: geraniol isomerase

Reaction catalysed:
- (2E)-geraniol = (S)-linalool
Comments:
- In absence of oxygen the bifunctional linalool dehydratase-isomerase can catalyze in vitro two reactions, the isomerization of (3S)-linalool to geraniol and the hydration of myrcene to (3S)-linalool, the latter activity being classified as EC 4.2.1.127.
Class: Isomerases (EC 5.-.-.-) > Intramolecular transferases (EC 5.4.-.-) > Transferring hydroxy groups (EC 5.4.4.-)
Rhea reactions: (2E)-geraniol = (S)-linalool (RHEA:30715)
Pathways recorded on its proteins:
- Terpene metabolism; monoterpene degradation (1)

Swiss-Prot proteins (1 in 1 organisms):
- Castellaniella defragrans (strain DSM 12143 / CCUG 39792 / 65Phen) (Alcaligenes defragrans): ldi (E1XUJ2)
